Organism: Homo sapiens
Source: CellChatDB v2

Ligand -> receptor pairs (+ joins subunits):
1. VWF -> ITGAV+ITGB3 (ecm-receptor; KEGG: hsa04512)
2. VWF -> ITGA2B+ITGB3 (ecm-receptor; KEGG: hsa04512)
3. VWF -> GP1BA+GP1BB+GP5+GP9 (ecm-receptor; KEGG: hsa04512)

Ligand-side genes: VWF (von Willebrand factor)
Receptor genes: GP1BA (Platelet glycoprotein Ib alpha chain); GP1BB (Platelet glycoprotein Ib beta chain); GP5 (Platelet glycoprotein V); GP9 (Platelet glycoprotein IX); ITGA2B (Integrin alpha-IIb); ITGAV (Integrin alpha-V); ITGB3 (Integrin beta-3)

Signalling family: VWF signalling